Organism: Homo sapiens

## Subunits
Adenomatous polyposis coli protein (APC, UniProt P25054). Tumor suppressor. Promotes rapid degradation of CTNNB1 and participates in Wnt signaling as a negative regulator. APC activity is correlated with its phosphorylation state. Activates the GEF activity of SPATA13 and ARHGEF4. Plays a role in hepatocyte growth factor (HGF)-induced cell migration. Required for MMP9 up-regulation via the JNK signaling pathway in colorectal tumor cells. Acts as a mediator of ERBB2-dependent stabilization of microtubules at the cell cortex. It is required for the localization of MACF1 to the cell membrane and this localization of MACF1 is critical for its function in microtubule stabilization.
Axin-1 (AXIN1, UniProt O15169). Component of the beta-catenin destruction complex required for regulating CTNNB1 levels through phosphorylation and ubiquitination, and modulating Wnt-signaling. Controls dorsoventral patterning via two opposing effects; down-regulates CTNNB1 to inhibit the Wnt signaling pathway and ventralize embryos, but also dorsalizes embryos by activating a Wnt-independent JNK signaling pathway. In Wnt signaling, probably facilitates the phosphorylation of CTNNB1 and APC by GSK3B. Likely to function as a tumor suppressor. Facilitates the phosphorylation of TP53 by HIPK2 upon ultraviolet irradiation. Enhances TGF-beta signaling by recruiting the RNF111 E3 ubiquitin ligase and promoting the degradation of inhibitory SMAD7. Also component of the AXIN1-HIPK2-TP53 complex which controls cell growth, apoptosis and development.
Catenin beta-1 (CTNNB1, UniProt P35222). Involved in signal transduction through the Wnt pathway. Nuclear beta-catenin it involved in transcriptional regulation by association with transcription factors of the TCF/LEF family

Enzyme or complex: APC-Axin-1-beta-catenin complex